# NCF1, neutrophil cytosolic factor 1 (Homo sapiens)

Lipid-related gene in the LIPID MAPS Proteome Database (LMP006488). Gene ID 653361. UniProt P14598.

Synonyms: NCF1A; NOXO2; SH3PXD1A; p47phox
Map Location: 7q11.23
Summary: The protein encoded by this gene is a 47 kDa cytosolic subunit of neutrophil NADPH oxidase. This oxidase is a multicomponent enzyme that is activated to produce superoxide anion. Mutations in this gene have been associated with chronic granulomatous disease. [provided by RefSeq, Jul 2008]
Disease: Granulomatous disease, chronic, cytochrome-b-positive 1, autosomal recessive (CGD1) [MIM
Function: NCF2, NCF1, and a membrane bound cytochrome b558 are required for activation of the latent NADPH oxidase (necessary for superoxide production). {ECO
Ptm: Phosphorylated by PRKCD; phosphorylation induces activation of NCF1 and NADPH oxidase activity. {ECO
Similarity: Contains 1 PX (phox homology) domain.
Similarity: Contains 2 SH3 domains. {ECO
Subcellular Location: Cytoplasm, cytosol. Membrane; Peripheral membrane protein; Cytoplasmic side.
Subunit: Component of an NADPH oxidase complex composed of a heterodimer formed by the membrane proteins CYBA and CYBB and the cytosolic subunits NCF1, NCF2 and NCF4. Interacts (via C-terminus) with NCF2 (via the C-terminal SH3 domain). Interacts with NCF4. Interacts with CYBB. Interacts (via the second SH3 domain) with CYBA. Interacts with NOXA1. Interacts with ADAM15. Interacts with TRAF4. Interacts with FASLG. {ECO
Tissue Specificity: Detected in peripheral blood monocytes and neutrophils (at protein level). {ECO
KEGG pathways: Leishmaniasis; Osteoclast differentiation; Phagosome
GO function: electron carrier activity (TAS); phosphatidylinositol-3,4-bisphosphate binding (IDA); phosphatidylinositol binding (IDA); SH3 domain binding (IPI); superoxide-generating NADPH oxidase activity (IMP)
GO process: antigen processing and presentation of exogenous peptide antigen via MHC class I (TAS); antigen processing and presentation of exogenous peptide antigen via MHC class I, TAP-dependent (TAS); antigen processing and presentation of peptide antigen via MHC class I (TAS); apoptotic process (IEA); cell proliferation (IEA); cellular defense response (TAS); hydrogen peroxide biosynthetic process (IEA); inflammatory response (IEA); innate immune response (TAS); interaction with host (TAS); leukotriene metabolic process (IEA); negative regulation of smooth muscle contraction (IEA); neutrophil mediated killing of fungus (IEA); neutrophil mediated killing of gram-positive bacterium (IEA); oxidation-reduction process (IMP); phagosome maturation (TAS); protein targeting to membrane (IDA); respiratory burst (TAS); respiratory burst involved in defense response (IEA); response to yeast (IEA); superoxide anion generation (IMP); superoxide metabolic process (TAS)
GO component: cytosol (IDA); dendrite (IEA); extrinsic component of membrane (IDA); Golgi apparatus (IEA); NADPH oxidase complex (IDA); neuronal cell body (IEA); phagolysosome (TAS); rough endoplasmic reticulum (IEA)
Domains: NADPH oxidase subunit p47Phox, C-terminal; Neutrophil cytosol factor 1; Phox homologous domain; SH3_domain